Peptidoglycan biosynthesis in Salmonella typhimurium (strain SL1344)

Class: Cell wall biogenesis

Member: Peptidoglycan D,D-transpeptidase MrdA, gene mrdA (SL1344_1845), UniProt E1WGF1, EC 3.4.16.4
  Preferential cleavage: (Ac)2-L-Lys-D-Ala-|-D-Ala. Also transpeptidation of peptidyl-alanyl moieties that are N-acyl substituents of D-alanine.
  Location: Cell inner membrane; Single-pass membrane protein
  Function: Catalyzes cross-linking of the peptidoglycan cell wall.
  Evidence for the pathway: by sequence model
